Left side:
- L-galactonate (inside): CHEBI:53071; formula C6H11O7, charge -1; SMILES O=C([O-])[C@@H](O)[C@H](O)[C@H](O)[C@@H](O)CO
- H(+) [hydron] (inside): CHEBI:15378; formula H, charge 1; SMILES [H+]
Right side:
- L-galactonate (outside): CHEBI:53071; formula C6H11O7, charge -1; SMILES O=C([O-])[C@@H](O)[C@H](O)[C@H](O)[C@@H](O)CO
- H(+) [hydron] (outside): CHEBI:15378; formula H, charge 1; SMILES [H+]
Reaction SMILES (left to right): O=C([O-])[C@@H](O)[C@H](O)[C@H](O)[C@@H](O)CO.[H+]>>O=C([O-])[C@@H](O)[C@H](O)[C@H](O)[C@@H](O)CO.[H+]
Status: approved, transport across a membrane, chemically balanced.

Enzymes curated in Swiss-Prot (1 proteins, 1 organisms):
- Escherichia coli (strain K12): lgoT, Probable L-galactonate transporter (P39398; physiological direction right-to-left; curator inference; PMID:17088549)

Literature: PMID:17088549

These participants make up RHEA:28823: L-galactonate(in) + H(+)(in) = L-galactonate(out) + H(+)(out)
Cross-references: EcoCyc TRANS-RXN0-227; MetaCyc TRANS-RXN0-227
